# PBLD
Organism: Homo sapiens
Identifier: P30039
Protein name: Phenazine biosynthesis-like domain-containing protein

Regulation collected from pathway and interaction resources:
1. FOXP3 (Forkhead box protein P3) regulates transcription of PBLD [HTRIdb; PMID 20554955]
2. STAT6 (Signal transducer and activator of transcription 6) regulates transcription of PBLD [PAZAR; PMID 21828071]
3. Binding partners, no direction known: CCDC184 [HuRI, IntAct; PMID 25416956, 32296183]; EFHC2 [HuRI, IntAct; PMID 25416956, 31515488, 32296183]; PBLD [HuRI, IntAct; PMID 25416956, 32296183]; TRIP13 [HPRD, IntAct; PMID 16189514, 25416956]; ZRANB1 [HINT, HuRI, IntAct; PMID 33961781, 28514442, 32296183]

Intercellular roles and location: intracellular